CTP biosynthesis via de novo pathway in Rickettsia massiliae (strain Mtu5)

Class: Pyrimidine metabolism

Sub-pathway: UDP from UMP (UMPK route)
Step 1 of 1: Uridylate kinase, gene pyrH (RMA_0205), UniProt A8F0R3, EC 2.7.4.22
  UMP + ATP = UDP + ADP [RHEA:24400]
  Regulation: Inhibited by UTP.
  Location: Cytoplasm
  Function: Catalyzes the reversible phosphorylation of UMP to UDP.
  Evidence for the pathway: by sequence model
